Automatic matches of the figure's words to Homo sapiens gene names (unchecked): NPR1, BAK1, EBF2

Caption: Protein–protein interaction (PPI) network in biosynthesis of plant hormones and signal transduction pathways. Red nodes represent the top seven highest interactions
Paper: Potential Response Patterns of Endogenous Hormones in Cliff Species Opisthopappus taihangensis and Opisthopappus longilobus under Salt Stress. Yimeng Zhang, et al. Plants (Basel). 2024 Feb;13(4). PMC10892304, F6
Pathway figure: Protein–protein interaction (PPI) network in biosynthesis of plant hormones and signal transduction pathways
